A compound

[Properties]
Formula: C24H28O4
Exact mass: 380.1988
Mol weight: 380.48

[Classification]
Lipids > PK  Polyketides > PK13 Aromatic polyketides > PK1309 Diphenyl ethers, biphenyls, dibenzyls and stilbenes
Phytochemical compounds > Shikimate / acetate-malonate pathway derived compounds > Stilbenoids > Stilbenes

Name of this compound: Chlorophorin
KEGG compound C10250

[Cross-references]
CAS: 537-41-7
PubChem: 12436
ChEBI: 3629
LIPIDMAPS: LMPK13090008
KNApSAcK: C00002874
J-GLOBAL: J11.575D
